Reaction: 2 thiosulfate + Acceptor = tetrathionate + a reduced two electron carrier
Not balanced or not checked.
Compounds:
- thiosulfate (MNXM1094289; chebi:33542), HO3S2, charge -1, SMILES [H]SS(=O)(=O)[O-]
- Acceptor (MNXM8975; keggC:C00028)
- tetrathionate (MNXM1781; chebi:15226), O6S4, charge -2, SMILES O=S(=O)([O-])SSS(=O)(=O)[O-]
- a reduced two electron carrier (MNXM36; metacycM:Donor-H2), H4*, charge 0, SMILES [H][*]([H])([H])[H]

The same reaction in each source database:
- ModelSEED: Tetrathionate + Donor-H2 = 2 H2S2O3 + Acceptor

Names: tetrathinate reductase (disproportionating); RXN-8358.c; RXN-8358.e
EC numbers: 1.97.1.-
Source identifiers: ModelSEED rxn24854, ModelSEED rxn24855
MetaNetX MNXR177198
